Candidate Homo sapiens genes, from OCR of the figure and alias matching: PDGFRA, PDGFRB, EGFR, FGFR3, PLCG1, PLCG2, SHC1, SHC3, SHC4, SHC2, PRKCA, PRKCE, PRKCB, PRKCQ, PRKCG, PRKCZ, PRKCD, PRKCI, PRKCH, GRB2, SOS1, SOS2, SPHK1, SPHK2, RASSF1, RAF1, DAPK1, MAP2K1, MAP2K2, DAPK2, DAPK3, MAPK1, NNT

Caption: Interactions between miRNAs (triangles) and mRNAs (boxes), which have a Jaccard-index ≥0.4 that exhibit a negative correlation, i.e. ρ≤−0.4, between the normalized miRNA and mRNA expression values for at least one experimental group, are shown (blue edges). The black edges indicated the general signal cascade. Mean expression status of the analysed miRNA mRNAs interactions were indicated (red indicates up regulation and green down regulation).
Paper: A New Algorithm for Integrated Analysis of miRNA-mRNA Interactions Based on Individual Classification Reveals Insights into Bladder Cancer. Nikolai Hecker, et al. PLoS One. 2013;8(5):e64543. PMC3663800, F7
Pathway figure: New Algorithm for Integrated Analysis of miRNA-mRNA Interactions Based on Individual Classification Reveals Insights into Bladder Cancer
